# aspartate 1-decarboxylase (Aspartate 1-decarboxylase, panD, UniProt P0A790)

Organism: Escherichia coli K-12
EC: 4.1.1.11
Copies in the complex: 8

## Reactions catalysed
L-Aspartic acid + Hydrogen Ion => Carbon dioxide + β-alanine
L-Aspartic acid + Hydrogen Ion => Carbon dioxide + β-Alanine

## Function
Involved in aspartate 1-decarboxylase activity. Catalyzes the pyruvoyl-dependent decarboxylation of aspartate to produce beta-alanine.